MNXR187555: vitamin-K-epoxide reductase (warfarin-sensitive)

Reaction: phylloquinone + Ox-Thioredoxin + H2O = 2,3-epoxyphylloquinone + H(+) + Red-Thioredoxin
Mass and charge balanced.
Compounds:
- phylloquinone (MNXM1364296; chebi:18067), C31H46O2, charge 0, SMILES CC1=C(C/C=C(\C)CCC[C@H](C)CCC[C@H](C)CCCC(C)C)C(=O)C2=C(C=CC=C2)C1=O
- Ox-Thioredoxin (MNXM729080; seedM:cpd27735), C10H13N4O4S2*4, charge 1, SMILES [*][NH2+]C1CSSCC(C([*])=O)NC(=O)C([*])NC(=O)C([*])NC1=O
- H2O (WATER; mnx:WATER), H2O, charge 0, SMILES [H]O[H]
- 2,3-epoxyphylloquinone (MNXM1370934; chebi:15759), C31H46O3, charge 0, SMILES C/C(=C\CC12OC1(C)C(=O)C1=C(C=CC=C1)C2=O)CCC[C@H](C)CCC[C@H](C)CCCC(C)C
- H(+) (MNXM1; mnx:PROTON), H, charge 1, SMILES [H+]
- Red-Thioredoxin (MNXM741336; seedM:cpd28060), C10H14N4O4S2*4, charge 0, SMILES [*][NH2+]C(C[S-])C(=O)NC([*])C(=O)NC([*])C(=O)NC(CS)C([*])=O
EC numbers: 1.17.4.4 (vitamin-K-epoxide reductase (warfarin-sensitive))

The same reaction in each source database:
- ModelSEED rxn47631: H2O + Vitamin K1 + Ox-Thioredoxin = Vitamin K1 oxide + Red-Thioredoxin
